Pathway: Fe-Mo cofactor biosynthesis
Organism: Bradyrhizobium diazoefficiens (strain JCM 10833 / BCRC 13528 / IAM 13628 / NBRC 14792 / USDA 110)

Class: Cofactor biosynthesis

Member: FeMo cofactor biosynthesis protein NifB, gene nifB (blr1759), UniProt P06770, EC 4.-.-.-
  Cofactors: [4Fe-4S] cluster
  Function: Involved in the biosynthesis of the iron-molybdenum cofactor (FeMo-co or M-cluster) found in the dinitrogenase enzyme of the nitrogenase complex in nitrogen-fixing microorganisms. NifB catalyzes the crucial step of radical SAM-dependent carbide insertion that occurs concomitant with the insertion of a 9th sulfur and the rearrangement/coupling of two [4Fe-4S] clusters into a [8Fe-9S-C] cluster, the precursor to the M-cluster.
  Evidence for the pathway: by similarity
Member: Nitrogenase iron-molybdenum cofactor biosynthesis protein NifE, gene nifE (blr1745), UniProt P26506
  Function: This protein may play a role in the biosynthesis of the prosthetic group of nitrogenase (FeMo cofactor).
Member: Nitrogenase iron-molybdenum cofactor biosynthesis protein NifN, gene nifN (blr1746), UniProt P26507
  Function: This protein may play a role in the biosynthesis of the prosthetic group of nitrogenase (FeMo cofactor).
